Reaction: L-lyxonate + H(+) = D-xylono-1,4-lactone + H2O
Mass and charge balanced.
Compounds:
- L-lyxonate (MNXM1364065; chebi:145753), C5H9O6, charge -1, SMILES O=C([O-])[C@H](O)[C@H](O)[C@@H](O)CO
- H(+) (MNXM1; mnx:PROTON), H, charge 1, SMILES [H+]
- D-xylono-1,4-lactone (MNXM4559; chebi:16392), C5H8O5, charge 0, SMILES O=C1O[C@H](CO)[C@H](O)[C@H]1O
- H2O (WATER; mnx:WATER), H2O, charge 0, SMILES [H]O[H]

The same reaction in each source database:
- ModelSEED: H2O + D-Xylono-1,4-lactone = H+ + D-Xylonate

Names: D-Xylono-1,4-lactone lactonohydrolase; R02428; xylono-1,4-lactonase
EC numbers: 3.1.1.68 (xylono-1,4-lactonase)
Source identifiers: ModelSEED rxn01752
MetaNetX MNXR147659
